Curated chemical-gene interactions, Comparative Toxicogenomics Database
Organism: organism not stated

The compound results in decreased activity of protein:
- AHCY (PMID 9277463)

Effects on cell and tissue processes:
- [Homocysteine co-treated with the compound] results in decreased DNA methylation (PMID 6792274)

Compound: 3-deazaadenosine (MeSH C018258)
